MicroRNAs in cardiomyocyte hypertrophy
Homo sapiens pathway, WikiPathways WP1544
Classified as: heart disease; microRNA pathway; hypertrophic cardiomyopathy pathway

This pathway shows the role of microRNAs in the process of cardiac hypertrophy.
MicroRNA targets were predicted by the TargetScan algorithm, and the predicted interactions are shown in red dashed lines.
MicroRNAs are shown as purple rounded rectangles.
It is not sure which WNT and frizzled proteins influence cardiac hypertrophy. Though there are strong indications that WNT3A, WNT5A, frizzled1 and frizzled2 play a role in cardiac hypertrophy. Thus these have been added to the pathway instead of all the WNT and frizzled proteins. Experiments which will shed light on this are still being done.

Proteins on this pathway have targeted assays available via the CPTAC Assay Portal.

Interactions:
- (hsa-mir-23a (MIR23A), hsa-mir-21 (MIR21), hsa-mir-30e (MIR30E)) inhibits PPP3CA (dashed line)
- (hsa-mir-208a (MIR208A), hsa-mir-30e (MIR30E)) inhibits PPP3CB (dashed line)
- (hsa-mir-195 (MIR195), hsa-mir-27b (MIR27B), hsa-mir-15b (MIR15B), hsa-mir-30e (MIR30E), hsa-let-7b (MIRLET7B)) inhibits IGFI (IGF1) (dashed line)
- hsa-let-7b (MIRLET7B) inhibits EDN1 (dashed line)
- (hsa-mir-21 (MIR21), hsa-mir-130b (MIR130B), hsa-mir-195 (MIR195), hsa-mir-15b (MIR15B)) inhibits PIK3R1 (dashed line)
- (hsa-mir-199a-1 (MIR199A1), hsa-mir-30e (MIR30E), hsa-mir-27b (MIR27B), hsa-mir-199a-2 (MIR199A2)) inhibits PIK3CA:PIK3R1:PIK3R2:PIK3CD:PIK3CB:PIK3R3:PIK3CG complex (dashed line)
- hsa-mir-23a (MIR23A) inhibits FGF2 (dashed line)
- (WNT3A, WNT5A) leads to (FZD2, LRP5, LRP6, FZD1)
- (FZD2, LRP5, LRP6, FZD1) leads to DVL1 (PMID 18342376)
- DVL1 inhibits GSK3B (PMID 18342376)
- GSK3B inhibits (NFAT3 (NFATC4), GATA4, EIF2B5) (PMID 18342376)
- (NFAT3 (NFATC4), GATA4, EIF2B5) leads to Hypertrophic gene transcription
- Stress leads to MAPKKKK (MAPK4)
- Stress leads to Calcium
- Stress leads to MAPKKK (MAPK3)
- MAPKKKK (MAPK4) leads to MAPKKK (MAPK3)
- MAPKKK (MAPK3) leads to (MEK4 (MAP2K4), MEK7 (MAP2K7))
- (MEK4 (MAP2K4), MEK7 (MAP2K7)) leads to JNK (MAPK8)
- JNK (MAPK8) leads to Transcription factors
- MAPKKK (MAPK3) leads to (MEK3 (MAP2K3), MEK6 (MAP2K6))
- (MEK3 (MAP2K3), MEK6 (MAP2K6)) leads to MAPK14
- MAPK14 leads to Transcription factors
- Calcium leads to PPP3CB:PPP3CA complex
- PPP3CB:PPP3CA complex leads to NFAT3 (NFATC4)
- NFAT3 (NFATC4) leads to NFAT3 (NFATC4) (inhibited by GSK3B, MAPK14, JNK (MAPK8))
- NFAT3 (NFATC4) leads to RCAN1 promotor
- RCAN1 promotor leads to RCAN1 (dashed line)
- RCAN1 inhibits PPP3CB:PPP3CA complex
- MAPKKK (MAPK3) leads to MEK5 (MAP2K5)
- MEK5 (MAP2K5) leads to ERK5 (MAPK7)
- ERK5 (MAPK7) leads to Transcription factors
- FGFR2 leads to RAS; Rho (RAC1)
- RAS; Rho (RAC1) leads to RAF1
- RAS; Rho (RAC1) leads to MAPKKK (MAPK3)
- RAS; Rho (RAC1) leads to NFAT3 (NFATC4)
- RAF1 leads to (MEK2 (MAP2K2), MEK1 (MAP2K1))
- (MEK2 (MAP2K2), MEK1 (MAP2K1)) leads to (ERK1 (MAPK3), ERK2 (MAPK1))
- (ERK1 (MAPK3), ERK2 (MAPK1)) leads to NFAT3 (NFATC4)
- (ERK1 (MAPK3), ERK2 (MAPK1)) leads to Transcription factors
- TGFR/Activin leads to TAK1 (TAB1)
- TAK1 (TAB1) leads to MAPKKK (MAPK3)
- IL6ST leads to STAT3
- STAT3 leads to STAT3 (promoted by (ERK2 (MAPK1), ERK1 (MAPK3)), MAPK14, JNK (MAPK8); PMID 20407820)
- IGF-1 R (IGF1R) leads to PI3K
- PI3K leads to PDK1 (PDPK1)
- PDK1 (PDPK1) leads to (AKT2, AKT1)
- (AKT2, AKT1) leads to MTOR
- (AKT2, AKT1) inhibits GSK3B
- (AKT2, AKT1) inhibits Transcription factors
- MTOR leads to Protein synthesis
- MTOR leads to Hypertrophic gene transcription
- GSK3B inhibits Transcription factors
- RTKs leads to RAS; Rho (RAC1) (inhibited by PLA2 (PLA2G2A))
- RTKs leads to PLC (PLCB2)
- PLC (PLCB2) leads to IP3 (PMID 16936699)
- PLC (PLCB2) leads to DAG (PMID 16936699)
- IP3 leads to Calcium (PMID 16936699)
- Calcium leads to PRKCB
- Calcium leads to CALM1 (PMID 10086361)
- PRKCB leads to Cellular proteins
- PRKCB leads to PDK (PDPK1)
- PRKCB leads to (HDAC 4 (HDAC4), HDAC 9 (HDAC9), HDAC 7 (HDAC7), HDAC 5 (HDAC5))
- PDK (PDPK1) leads to (HDAC 4 (HDAC4), HDAC 9 (HDAC9), HDAC 7 (HDAC7), HDAC 5 (HDAC5))
- (HDAC 4 (HDAC4), HDAC 9 (HDAC9), HDAC 7 (HDAC7), HDAC 5 (HDAC5)) leads to (HDAC 4 (HDAC4), HDAC 9 (HDAC9), HDAC 7 (HDAC7), HDAC 5 (HDAC5)) (dashed line)
- (HDAC 4 (HDAC4), HDAC 9 (HDAC9), HDAC 7 (HDAC7), HDAC 5 (HDAC5)) inhibits MYEF2
- CALM1 leads to CAMK2D
- CAMK2D leads to (HDAC 4 (HDAC4), HDAC 9 (HDAC9), HDAC 7 (HDAC7), HDAC 5 (HDAC5)) (PMID 16936699)
- DAG leads to PRKCB
- GPCR leads to PI3K
- GC-A leads to Cyclic GMP
- Cyclic GMP leads to PRKG1
- PRKG1 inhibits NFAT3 (NFATC4)
- TNFR leads to NIK (MAP3K14)
- NIK (MAP3K14) leads to CHUK:IKBKG:IKBKB complex
- CHUK:IKBKG:IKBKB complex leads to (NFKB1, IKBKE)
- (NFKB1, IKBKE) leads to NFKB1
- hsa-mir-30e (MIR30E) inhibits PIK3R2 (dashed line)
- Gq/11 leads to PLC (PLCB2)
- (hsa-mir-133b (MIR133B), hsa-mir-133a-1 (MIR133A1), hsa-mir-133a-2 (MIR133A2)) inhibits RHOA (PMID 17468766)
- RHOA leads to (ROCK1, ROCK2)
- (ROCK1, ROCK2) leads to (MLCK3 (MYLK3), MLCK1 (MYLK))
- (MLCK3 (MYLK3), MLCK1 (MYLK)) leads to Sarcomere organization
- hsa-mir-23a (MIR23A) inhibits LRP5 (dashed line)
- (hsa-mir-30e (MIR30E), hsa-mir-21 (MIR21), hsa-mir-195 (MIR195), hsa-mir-27b (MIR27B), hsa-mir-15b (MIR15B), hsa-mir-208a (MIR208A)) inhibits LRP6 (dashed line)
- (hsa-mir-195 (MIR195), hsa-mir-27b (MIR27B), hsa-mir-15b (MIR15B), hsa-mir-130b (MIR130B)) inhibits WNT3A (dashed line)
- hsa-mir-27b (MIR27B) inhibits NIK (MAP3K14) (dashed line)
- (hsa-mir-103-2-as (MIR103A2), hsa-mir-103-1-as (MIR103A1)) inhibits RCAN1 (dashed line)
- Stretch leads to RAS; Rho (RAC1)
- Stretch leads to MAPKKK (MAPK3) (promoted by Gq/11)
- Stretch leads to MAPKKK (MAPK3)
- (hsa-mir-125b-2 (MIR125B2), hsa-mir-125b-1 (MIR125B1)) inhibits STAT3 (dashed line)
- hsa-mir-23a (MIR23A) inhibits PIK3R3 (dashed line)
- (hsa-mir-23a (MIR23A), hsa-mir-27b (MIR27B)) inhibits PDK1 (PDPK1) (dashed line)
- PRKCB inhibits GSK3B (PMID 18342376)
- hsa-mir-23a (MIR23A) inhibits CHUK (dashed line)
- SOCS (CISH) inhibits STAT3 (PMID 20407820)
- (hsa-mir-199a-1 (MIR199A1), hsa-mir-199a-2 (MIR199A2)) inhibits ROCK1 (dashed line)
- hsa-mir-214 (MIR214) inhibits CTNNB1 (dashed line)
- CTNNB1 leads to Hypertrophic gene transcription (inhibited by GSK3B; PMID 18342376)
- (hsa-mir-199a-1 (MIR199A1), hsa-mir-199a-2 (MIR199A2)) inhibits GSK3B (dashed line)
- hsa-mir-130b (MIR130B) inhibits PIK3CA:PIK3R1:PIK3R2:PIK3CD:PIK3CB:PIK3R3:PIK3CG complex (PMID 19018142)
- (hsa-mir-133a-2 (MIR133A2), hsa-mir-133b (MIR133B), hsa-let-7b (MIRLET7B), hsa-mir-133a-1 (MIR133A1)) inhibits CALM1 (dashed line)
- (hsa-mir-15b (MIR15B), hsa-mir-195 (MIR195)) inhibits (MLCK3 (MYLK3), MLCK1 (MYLK)) (dashed line)
- hsa-mir-21 (MIR21) inhibits MEK3 (MAP2K3) (dashed line)
- Calcium leads to CALM1
- CALM1 leads to (MLCK3 (MYLK3), MLCK1 (MYLK))
- hsa-let-7b (MIRLET7B) inhibits AKT2 (dashed line)
- hsa-mir-140 (MIR140) inhibits ERK2 (MAPK1) (dashed line)
- (hsa-mir-195 (MIR195), hsa-mir-15b (MIR15B)) inhibits RAF1 (dashed line)
- (hsa-mir-23a (MIR23A), hsa-mir-27b (MIR27B)) inhibits PDK (PDPK1) (dashed line)
- (hsa-mir-15b (MIR15B), hsa-mir-199a-2 (MIR199A2), hsa-mir-199a-1 (MIR199A1), hsa-mir-195 (MIR195)) inhibits CHUK:IKBKG:IKBKB complex (dashed line)
- (hsa-mir-195 (MIR195), hsa-mir-15b (MIR15B)) inhibits MEK1 (MAP2K1) (dashed line)
- (hsa-mir-195 (MIR195), hsa-mir-103-2-as (MIR103A2), hsa-mir-103-1-as (MIR103A1), hsa-mir-15b (MIR15B)) inhibits PRKG1 (dashed line)
- (hsa-mir-125b-2 (MIR125B2), hsa-mir-125b-1 (MIR125B1), hsa-mir-185 (MIR185), hsa-mir-27b (MIR27B)) inhibits MAPK14 (dashed line)
- (hsa-let-7b (MIRLET7B), hsa-mir-133a-1 (MIR133A1), hsa-mir-133a-2 (MIR133A2), hsa-mir-133b (MIR133B)) inhibits CALM1 (dashed line)
- (hsa-mir-27b (MIR27B), hsa-mir-185 (MIR185), hsa-mir-30e (MIR30E)) inhibits CAMK2D (dashed line)
- (hsa-mir-199a-1 (MIR199A1), hsa-mir-199a-2 (MIR199A2)) inhibits CDK 7 (CDK7) (dashed line)
- hsa-let-7b (MIRLET7B) inhibits IKBKE (dashed line)
- (hsa-mir-15b (MIR15B), hsa-mir-208a (MIR208A), hsa-mir-195 (MIR195)) inhibits GATA4 (dashed line)
- hsa-mir-195 (MIR195) inhibits MLCK3 (MYLK3) (dashed line)
- (hsa-mir-125b-2 (MIR125B2), hsa-mir-125b-1 (MIR125B1), hsa-mir-27b (MIR27B)) inhibits MEK7 (MAP2K7) (dashed line)
- (hsa-mir-15b (MIR15B), hsa-mir-195 (MIR195), hsa-mir-125b-2 (MIR125B2), hsa-mir-125b-1 (MIR125B1)) inhibits EIF2B5 (dashed line)
- (CDK 7 (CDK7), CDK 9 (CDK9)) leads to Pol II
- hsa-mir-140 (MIR140) inhibits HDAC 4 (HDAC4) (dashed line)
- hsa-mir-140 (MIR140) inhibits HDAC 7 (HDAC7) (dashed line)
- hsa-mir-23a (MIR23A) inhibits HDAC 7 (HDAC7) (dashed line)
- hsa-mir-30e (MIR30E) inhibits HDAC 9 (HDAC9) (dashed line)
- (hsa-mir-195 (MIR195), hsa-mir-199a-1 (MIR199A1), hsa-mir-199a-2 (MIR199A2), hsa-mir-27b (MIR27B), hsa-mir-15b (MIR15B)) inhibits MEK4 (MAP2K4) (dashed line)
- hsa-mir-30e (MIR30E) inhibits HDAC 5 (HDAC5) (dashed line)

Also drawn, without a connecting line: Neuregulin (NRG1); Ang II (AGT); AGT; ANP (NPPA); EGF; CTF1; BNP (NPPB); TNF; LIF; TGFB1; hsa-mir-15b (MIR15B)

Genes and proteins (104): MIR199A1, MIR15B, WNT3A, MIR103A2, STAT3, MAPK3, MIR125B2, MIR23A, LIF, MYLK3, MIR30E, MIR195, RCAN1, PRKCB, MIR21, MIR130B, MIRLET7B, RAC1, HDAC4, HDAC9, PDPK1, IGF1, MIR199A2, MAPK8, MAPK1, MIR133B, CHUK, MIR125B1, CDK7, MIR140, MIR133A1, CTNNB1, IKBKG, AGT, DVL1, NFATC4, GSK3B, MAPK7, PIK3CA, CTF1, MAP2K2, MIR208A, PIK3R1, MIR27B, PIK3R2, MAP2K4, NFKB1, MIR133A2, CALM1, MIR103A1, IGF1R, MAP3K14, HDAC7, CISH, ROCK1, MIR185, CDK9, PRKG1, PIK3CD, PLCB2, IKBKE, MAPK14, FGFR2, MYLK, MIR214, RAF1, EDN1, IKBKB, IL6ST, MAP2K7, PIK3CB, PIK3R3, NRG1, EGF, MYEF2, PPP3CB, AKT2, TGFB1, MTOR, FGF2, MAP2K3, MAPK4, MAP2K5, NPPA, PLA2G2A, PIK3CG, TNF, ROCK2, MAP2K1, NPPB, HDAC5, RHOA, WNT5A, GATA4, EIF2B5, AKT1, PPP3CA, CAMK2D, TAB1, MAP2K6, FZD2, LRP5, LRP6, FZD1

Metabolites: Calcium (HMDB0000464), Cyclic GMP (HMDB0001314), IP3 (HMDB0001498), DAG (HMDB0007009)

Diagram labels: Catecholamines; GPCR; G-beta-gamma; Nucleus
References:
- Blankesteijn WM et al. (2008) The Wnt/frizzled/GSK-3 beta pathway: a novel therapeutic target for cardiac hypertrophy. Trends Pharmacol Sci. PMID 18342376
- Molkentin JD (2000) Calcineurin and beyond: cardiac hypertrophic signaling. Circ Res. PMID 11055975
- Molkentin JD et al. (1998) A calcineurin-dependent transcriptional pathway for cardiac hypertrophy. Cell. PMID 9568714
- Heineke J et al. (2006) Regulation of cardiac hypertrophy by intracellular signalling pathways. Nat Rev Mol Cell Biol. PMID 16936699
- Lim HW et al. (1999) Calcineurin and human heart failure. Nat Med. PMID 10086361
- Wollert KC et al. (1996) Cardiotrophin-1 activates a distinct form of cardiac muscle cell hypertrophy. Assembly of sarcomeric units in series VIA gp130/leukemia inhibitory factor receptor-dependent pathways. J Biol Chem. PMID 8621626
- Jalili T et al. (1999) Signal transduction during cardiac hypertrophy: the role of G alpha q, PLC beta I, and PKC. Cardiovasc Res. PMID 10615383
- Olson EN et al. (1999) Prevention of cardiac hypertrophy by calcineurin inhibition: hope or hype? Circ Res. PMID 10189350
- Carè A et al. (2007) MicroRNA-133 controls cardiac hypertrophy. Nat Med. PMID 17468766
- Wang Y et al. (1998) Cardiac hypertrophy induced by mitogen-activated protein kinase kinase 7, a specific activator for c-Jun NH2-terminal kinase in ventricular muscle cells. J Biol Chem. PMID 9488659
- Vanhaesebroeck B et al. (2000) The PI3K-PDK1 connection: more than just a road to PKB. Biochem J. PMID 10698680
- Bueno OF et al. (2000) The MEK1-ERK1/2 signaling pathway promotes compensated cardiac hypertrophy in transgenic mice. EMBO J. PMID 11101507
- Haghikia A et al. (2010) STAT3 and cardiac remodeling. Heart Fail Rev. PMID 20407820
- Wollert KC et al. (1997) Cardiotrophin-1 and the role of gp130-dependent signaling pathways in cardiac growth and development. J Mol Med. PMID 9253712
- Clerk A et al. (2000) Small guanine nucleotide-binding proteins and myocardial hypertrophy. Circ Res. PMID 10827130
- Takeishi Y et al. (2000) Transgenic overexpression of constitutively active protein kinase C epsilon causes concentric cardiac hypertrophy. Circ Res. PMID 10864911
- Wang J et al. (2009) MicroRNA: novel regulators involved in the remodeling and reverse remodeling of the heart. Cardiology. PMID 19018142